Category: Other;SLC;SLC11
Organism: Homo sapiens
Source: Surfaceome, subclasses

Members (2):
- SLC11A1, SLC11A2